Endogenous RNA interference pathway genes detected in flatworms
Conservation and diversification of small RNA pathways within flatworms. Santiago Fontenla, et al. BMC Evol Biol. 2017;17:215. PMC5594548, F6

Endogenous RNA interference pathway genes detected in flatworms. The non-coding RNA (ncRNA) containing a dsRNA region is transcribed in the nucleus and processed in the cytoplasm by ERI complex. After binding, the ncRNA ERI-1 removes one of unpaired strands creating a hairpin structure suitable for priming the synthesis of long dsRNA by RRF-3. Dicer and DRH-3 then, cleave the long dsRNA, and ERGO-1 (homologous to Ago2 in D. melanogaster) loaded with siRNA triggers the target RNA degradation. Endogenous RNAi pathway factors with homologous genes detected in flatworms are indicated (“Flatworm Distribution Code” box). A ‘shape’ code was used to indicate predicted function of factors (“Protein Function Code” box)
